# IdnR regulon

Organism: Bradyrhizobium sp. BTAi1
Source: RegPrecise 3
Regulator type: Transcription factor
Regulation mode: repressor
Size: 2 genes in 2 operons
Method: comparative genomics reconstruction; positions are relative to the first gene's start codon

Regulated operons:
- idnR. Site: GATTGTTATCGATATCACTG at -114 (score 5.7). Genes: idnR (BBta_0778): Predicted transcriptional regulator of L-idonate utilization, LacI family.
- idnO. Site: TCCTGTTATCGATAACATAG at -58 (score 6). Genes: idnO (BBta_0777): Gluconate 5-dehydrogenase (EC 1.1.1.69).

Biological process: Idonate utilization
Effector: L-idonate
Regulator family: LacI
Regulator locus tag: BBta_0778
Regulog: IdnR - Rhizobiales
